MNXR195981: malonyl-CoA:anthocyanidin-3-O-beta-D-glucoside 6''-O-malonyltransferase

Reaction: malonyl-CoA (MNXM1106093) + pelargonidin 3-O-beta-D-glucoside (MNXM1368463) + 2 H(+) (MNXM1) = pelargonidin 3-O-(6-O-malonyl-beta-D-glucoside) (MNXM1368885) + CoA (MNXM727276)
Mass and charge balanced.
EC numbers: 2.3.1.171 (anthocyanin 6''-O-malonyltransferase)

The same reaction in each source database:
- KEGG R06801 (malonyl-CoA:anthocyanidin-3-O-beta-D-glucoside 6''-O-malonyltransferase): Pelargonidin 3-O-glucoside + Malonyl-CoA <=> Pelargonidin 3-O-(6-O-malonyl-beta-D-glucoside) + CoA
- MetaCyc RXN-7834: pelargonidin-3-O-beta-D-glucoside + malonyl-CoA => CPD-7149 + coenzyme A
